Organism: not recorded

## Reactions catalysed
Fructose 1,6-bisphosphate + Water => Fructose 6-phosphate + Phosphate
Sedoheptulose 1,7-bisphosphate + Water => D-Sedoheptulose 7-phosphate + Phosphate

Enzyme or complex: Chloroplast sedoheptulose-1,7-bisphosphatase (Chloroplast sedoheptulose-1,7-bisphosphatase , SBPase, UniProt C5IU71)